Main volatile organic compounds’ biosynthetic pathways: terpenoids (pink), phenylpropanoids/benzenoids (blue) and fatty acid derivatives (yellow)
Plant Volatile Organic Compounds Evolution: Transcriptional Regulation, Epigenetics and Polyploidy. Jesús Picazo-Aragonés, et al. Int J Mol Sci. 2020 Dec;21(23):8956. PMC7728353, Figure 1

Overview of the main volatile organic compounds’ biosynthetic pathways: terpenoids (pink), phenylpropanoids/benzenoids (blue) and fatty acid derivatives (yellow). Volatile organic compounds (VOCs) are secondary metabolites of which the precursors are products of primary metabolism. These are transformed into volatile terpenes (monoterpenes, diterpenes and sesquiterpenes) by the mevalonic acid (MVA) and methyleruthirol phosphate (MEP) pathways. Phenylpropanoid/benzenoid biosynthesis follows the shikimate and arogenate pathways. Meanwhile, fatty acid derivatives such as jasmonate (JA) and green leaf volatiles (GLVs) come from the lipoxygenase (LOX) pathway. Volatile terpenoids and phenylpropanoids are transcriptionally controlled by transcription factors (continuous lines) and may be epigenetically controlled by small and long non-conding RNA, as well as by DNA methylation and histone modification (dashed lines). Volatile fatty acid derivatives may be regulated by transcription factors (TFs) and epigenetic mechanisms.
